Ligand: Ccl21b
Type: peptide

Targets:
- CCR7 [CCR7] (agonist; pKd 9.9; human; PMID 10512740)
- CCR7 [CCR7] (agonist; pIC50 8.3; human; PMID 16904643)
- CCR7 [Ccr7] (agonist; mouse; PMID 11148224)